Caption: Proposed model for the dual control of cueP by CueR and CpxR. Activation of the Cpx signaling pathway caused by a stressor other than copper will recruit the RNA polymerase (RNA Pol) to the promoter region of cueP. Nevertheless, transcription will not occur, because of the unfavorable spatial distribution of the −10 and −35 promoter elements. Moreover, the sole activation of CueR by the presence of copper in the cytoplasm reorientates the −35 and −10 elements, but transcription is not initiated because the RNA polymerase does not recognize the promoter. Only the simultaneous activation of CpxR, by copper-induced periplasmic stress, and CueR, by cytoplasmic copper, will induce transcription of cueP. Further details are provided in the text.
Paper: Compartment and signal-specific codependence in the transcriptional control of Salmonella periplasmic copper homeostasis. Alejandro Pezza, et al. Proc Natl Acad Sci U S A. 2016 Oct 11;113(41):11573-11578. PMC5068291, F5
Pathway figure: Proposed model for the dual control of cueP by CueR and CpxR
